Relations of Homo sapiens RPL23AP7 in Comparative Toxicogenomics Database, through Pathway Commons

RPL23AP7 is affected by Lactic Acid [PMID 30851411]; N,N-diethyl-m-toluamide [PMID 28991164]; acrylamide [PMID 32763439]; benzo[a]pyrene [PMID 32234424]; bisphenol A [PMID 25047013]; ethyl methanesulfonate [PMID 23649840]; fipronil [PMID 28991164]; formaldehyde [PMID 23649840]; methyl methanesulfonate [PMID 23649840].